Regulon: ToxR regulon
Species: Vibrio cholerae O395
Database: CollecTF
Regulator gene: A0A0H3AK48

Activated targets (1):
- VC0395_A0363: site TTACTTTATGTTTTT at NC_009457.1:390496-390510, Beta-gal reporter assay, EMSA, Site directed mutagenesis, PMID 8576041; site AAAAACATAAAATAA at NC_009457.1:390475-390489, Beta-gal reporter assay, EMSA, Site directed mutagenesis, PMID 8576041; site TCAAAAAACATAAAA at NC_009457.1:390472-390486, Beta-gal reporter assay, EMSA, Site directed mutagenesis, PMID 23297386

Repressed targets (1):
- VC0395_A1445: site TGAATTTTAA at NC_009457.1:1547041-1547050, Beta-gal reporter assay, DNAse footprinting, PMID 10632889; site TGTAATTTAT at NC_009457.1:1547051-1547060, Beta-gal reporter assay, DNAse footprinting, PMID 10632889; site TGTTTTTTTC at NC_009457.1:1547024-1547033, Beta-gal reporter assay, DNAse footprinting, PMID 10632889; site TGTTTTTTTT at NC_009457.1:1547012-1547021, Beta-gal reporter assay, DNAse footprinting, PMID 10632889; site TGGTATTTGA at NC_009457.1:1547001-1547010, Beta-gal reporter assay, DNAse footprinting, PMID 10632889
